Organism: Homo sapiens

Complexes listed under this subunit:
[this subunit] x2 [PDB; PDB:4cem]
UPF3A x4, [this subunit] x4 [PDB; PDB:7qg6]
UPF3B x2, [this subunit] x2 [PDB, hu.MAP, hu.MAP2, hu.MAP3; PDB:7nwu, PDB:1uw4]

Subunit: UPF2